Organism: Escherichia coli K-12 MG1655
EC: 1.-.-.-
Location: Cell inner membrane; Multi-pass membrane protein
General function: Involved in oxidation-reduction process
Specific function: Specific function unknown

Metabolites:
Carbon dioxide; Formic acid; Hydrogen (gas); Hydrogen ion

Gene Ontology:
Component: cell part; membrane
Process: metabolic process; oxidation reduction

References:
PMID 9278503, PMID 15919996, PMID 16738553, PMID 9205837

Protein: Hydrogenase-4 component C (hyfC, b2483, UniProt P77858)